TXLNB: innate immunity interactions
Curated in InnateDB. Organism: Homo sapiens.

- BTF3 interacts with TXLNB (physical association). two hybrid, PMID 25416956
- Complex of 6 interactors (physical association). anti tag coimmunoprecipitation, epithelial cell, embryonic kidney cell line, PMID 21903422